Bezafibrate
Sus scrofa, Comparative Toxicogenomics Database, MeSH D001629

Bezafibrate results in increased expression of mRNA:
- APOA1, SCARB1 (PMID 16530456)

Bezafibrate results in increased secretion of protein:
- APOA1 (PMID 16530456)

Bezafibrate results in increased expression of:
- BCL2 (PMID 16316343)

Bezafibrate results in decreased expression of mRNA:
- LIPG (PMID 15953354)

Bezafibrate results in decreased expression of protein:
- LIPG (PMID 15953354)

Bezafibrate affects the localization of protein:
- SCARB1 (PMID 16530456)

Interactions in context:
- Bezafibrate inhibits the reaction [Cisplatin affects the localization of BAX protein] (PMID 16316343)
- Bezafibrate inhibits the reaction [Cisplatin results in increased cleavage of and results in increased activity of CASP3 protein] (PMID 16316343)
- Bezafibrate inhibits the reaction [Cisplatin affects the localization of CYCS protein] (PMID 16316343)
- Bezafibrate inhibits the reaction [Cisplatin results in decreased activity of PPARA protein] (PMID 16316343)
- Bezafibrate inhibits the reaction [[Cisplatin results in decreased activity of PPARA protein] which results in increased abundance of Fatty Acids, Nonesterified] (PMID 16316343)
